Enzyme: PAK2 (p21 (RAC1) activated kinase 2)
Species: Homo sapiens
Database: iPTMnet

Substrates (phosphorylation sites) (17):
- ABL1 (ABL proto-oncogene 1, non-receptor tyrosine kinase): S618 (neXtProt); S619 (neXtProt); S618 (SIGNOR); S619 (SIGNOR); S618 (UniProt); S619 (UniProt); PMID 18161990
- CASP7 (caspase 7): S239 (neXtProt); S30 (neXtProt); T173 (neXtProt); S239 (SIGNOR); S30 (SIGNOR); T173 (SIGNOR); S239 (UniProt); S30 (UniProt); T173 (UniProt); PMID 21555521
- H4C1 (H4 clustered histone 1): S48 (neXtProt); S48 (UniProt); PMID 21724829, 17081983
- JUN (Jun proto-oncogene, AP-1 transcription factor subunit): T286 (neXtProt); T2 (neXtProt); T89 (neXtProt); T8 (neXtProt); T93 (neXtProt); T286 (SIGNOR); T2 (SIGNOR); T89 (SIGNOR); T8 (SIGNOR); T93 (SIGNOR); T286 (UniProt); T2 (UniProt); T89 (UniProt); T8 (UniProt); T93 (UniProt); PMID 21177766, 14739463
- MAPK4 (mitogen-activated protein kinase 4): S186 (neXtProt); S186 (UniProt); PMID 21177870, 18669648
- MAPK6 (mitogen-activated protein kinase 6): S189 (neXtProt); S189 (UniProt); PMID 21177870, 21317288, 18669648
- MKNK1 (MAPK interacting serine/threonine kinase 1): S39 (HPRD); S39 (neXtProt); S39 (SIGNOR); PMID 15234964
- MYC (MYC proto-oncogene, bHLH transcription factor): T358 (neXtProt); PMID 14749374
- MYL12A (myosin light chain 12A): S19 (neXtProt); PMID 10047984
- MYLK (myosin light chain kinase): S1208 (HPRD); S1760 (HPRD); S1208 (neXtProt); S1759 (neXtProt); PMID 10748018, 18088087, 2160950
- NF2 (NF2, moesin-ezrin-radixin like (MERLIN) tumor suppressor): S518 (SIGNOR); PMID 18071304
- PAK2 (p21 (RAC1) activated kinase 2): S141 (HPRD); S192 (HPRD); S197 (HPRD); S19 (HPRD); S20 (HPRD); S55 (HPRD); T402 (HPRD); S141 (neXtProt); S192 (neXtProt); S197 (neXtProt); S19 (neXtProt); S20 (neXtProt); S55 (neXtProt); T402 (neXtProt); T402 (RLIMS-P); S141 (SIGNOR); T402 (UniProt); PMID 10075701, 16204230, 16964243, 18212344, 18669648, 18767875, 19413330, 19415658, 19651622, 19664994, 19664995, 20058876 and 7 more
- PRL (prolactin): S179 (neXtProt); S207 (SIGNOR); PMID 11943200, 19555049
- RAF1 (Raf-1 proto-oncogene, serine/threonine kinase): S338 (UniProt); S339 (UniProt); PMID 11733498, 15849194
- RPS6 (ribosomal protein S6): S235 (HPRD); S236 (HPRD); S240 (HPRD); S242 (HPRD); PMID 17287340, 17322306, 18669648, 18767875, 19007248, 1985906
- SYN1 (synapsin I): S9 (HPRD); PMID 10571231, 12237306
- VIM (vimentin): S26 (HPRD); S39 (HPRD); S51 (HPRD); S66 (HPRD); S73 (HPRD); PMID 11895474, 17287340, 20068231, 2500966, 18669648, 18767875, 19007248, 19691289, 20058876, 18212344, 19664995, 18578522 and 2 more
